Activate, GABA-A receptor leads to Increased, intracellular chloride (Cl-)
Key event relationship 1464, AOP-Wiki
Upstream event: Activate, GABA-A receptor
Downstream event: Increased, intracellular chloride (Cl-)

Part of:
- Molecular events lead to epilepsy (AOP 215)